ydaO-yuaA regulon
Clostridium acetobutylicum ATCC 824, RegPrecise 3

Biological process: Cell wall metabolism; Osmotic stress response
Regulator family: RF00379
Regulog: ydaO-yuaA - Clostridiaceae
Regulator type: RNA regulatory element
Size: 2 genes in 2 operons
Method: comparative genomics reconstruction; positions are relative to the first gene's start codon

Regulated operons:
Operon lysM/COG3773
  Element: CCTTAAGAGTGCCGA... at -172 (score 83.6)
  lysM/COG3773 (CAC1232): Peptidoglycan-binding lysin domain / Cell wall hydrolyses involved in spore germination
Operon COG3773
  Element: ATCATTAGCCTAAAT... at -124 (score 76.9)
  COG3773 (CAC3081): Cell wall hydrolyses involved in spore germination
